Organism: Yersinia pseudotuberculosis serotype IB (strain PB1/+)

Sub-pathway: L-asparagine from L-aspartate (ammonia route)
Step 1 of 1: Aspartate--ammonia ligase, gene asnA (YPTS_4168), UniProt B2K7I9, EC 6.3.1.1
  L-aspartate + NH4(+) + ATP = L-asparagine + AMP + diphosphate + H(+) [RHEA:11372]
  Location: Cytoplasm
  Evidence for the pathway: by sequence model

Pathway: L-asparagine biosynthesis (amino-acid biosynthesis) in Yersinia pseudotuberculosis serotype IB (strain PB1/+).
